Reaction: CMP-3-deoxy-D-manno-oct-2-ulosonate:(KDO)3-lipid IVA 3-deoxy-D-manno-oct-2-ulosonate transferase [(2->4) glycosidic bond-forming]
KEGG reaction R09766

## Equation
alpha-Kdo-(2->8)-alpha-Kdo-(2->4)-alpha-Kdo-(2->6)-lipid IVA + CMP-3-deoxy-D-manno-octulosonate <=> alpha-Kdo-(2->8)-[alpha-Kdo-(2->4)]-alpha-Kdo-(2->4)-alpha-Kdo-(2->6)-lipid IVA + CMP

## Compounds
CMP (C00055, C9H14N3O8P)
CMP-3-deoxy-D-manno-octulosonate (C04121, C17H26N3O15P)

## Enzymes
(Kdo)3-lipid IVA (2-4) 3-deoxy-D-manno-octulosonic acid transferase (EC 2.4.99.15)

## Orthologs
3-deoxy-D-manno-octulosonic-acid transferase (kdtA, waaA, K02527): Arabidopsis KDTA; E. coli waaA

## Comment
Same as: R09765

## Cross-references
RHEA: 28161
